Organism: Homo sapiens
Source: PhosphoSitePlus regulatory sites

Modified sites with a known effect (1):
- S140 phosphorylation: KKEKKQQsIAGSADS | function: molecular association, regulation | protein binding: GRP94 (disrupted) | PMID 20510162

Protein: AIMP1 (aminoacyl tRNA synthetase complex interacting multifunctional protein 1)
Protein type: Motility/polarity/chemotaxis; Translation; Translation regulation
UniProt: Q12904
